MNXR166655: carotene epsilon-hydroxylase

Reaction: reduced [NADPH--hemoprotein reductase] (MNXM1090405) + (6'R)-beta,epsilon-carotene (MNXM731660) + O2 (MNXM735438) = oxidized [NADPH--hemoprotein reductase] (MNXM1090406) + alpha-cryptoxanthin (MNXM735275) + H2O (WATER)
Not balanced or not checked.
EC numbers: 1.14.14.158 (carotene epsilon-hydroxylase)

The same reaction in each source database:
- Rhea 30399: alpha-carotene + reduced [NADPH--hemoprotein reductase] + O2 = alpha-cryptoxanthin + oxidized [NADPH--hemoprotein reductase] + H2O + H(+)
